GMP biosynthesis via salvage pathway in Nitrobacter winogradskyi (strain ATCC 25391 / DSM 10237 / CIP 104748 / NCIMB 11846 / Nb-255)

Class: Purine metabolism

Sub-pathway: GMP from guanine
Step 1 of 1: Xanthine-guanine phosphoribosyltransferase, gene gpt (Nwi_2188), UniProt Q3SQJ9, EC 2.4.2.-, 2.4.2.22
  guanine + 5-phospho-alpha-D-ribose 1-diphosphate => GMP + diphosphate [RHEA:25424]
  xanthine + 5-phospho-alpha-D-ribose 1-diphosphate => XMP + diphosphate [RHEA:10800]
  hypoxanthine + 5-phospho-alpha-D-ribose 1-diphosphate => IMP + diphosphate [RHEA:17973]
  Cofactors: Mg(2+)
  Location: Cell inner membrane; Peripheral membrane protein
  Function: Purine salvage pathway enzyme that catalyzes the transfer of the ribosyl-5-phosphate group from 5-phospho-alpha-D-ribose 1-diphosphate (PRPP) to the N9 position of the 6-oxopurines guanine and xanthine to form the corresponding ribonucleotides GMP (guanosine 5'-monophosphate) and XMP (xanthosine 5'-monophosphate), with the release of PPi. To a lesser extent, also acts on hypoxanthine.
  Evidence for the pathway: by sequence model
